ecoli (BOUNDS) (SBML model, repository matthiaskoenig/sbmlutils)

E.coli core DFBA model
Model version: 7
BOUNDS submodel
Submodel for dynamically calculating the flux bounds. The dynamically changing flux bounds are the input to the FBA model.
Description
This is a metabolism model of Escherichia coli str. K-12 substr. MG1655 in SBML format.
The content of this model has been carefully created in a manual research effort. This file has been exported from the software COBRApy and further processed with the JSBML-based ModelPolisher application.
Copyright © 2016 The Regents of the University of California.
Redistribution and use of any part of this model from BiGG Models knowledge-base, with or without modification, are permitted provided that the following conditions are met:
Redistributions of this SBML file must retain the above copyright notice, this list of conditions and the following disclaimer.
Redistributions in a different form must reproduce the above copyright notice, this list of conditions and the following disclaimer in the documentation and/or other materials provided with the distribution.
For specific licensing terms about this particular model and regulations of commercial use, see this model in BiGG Models knowledge-base.
References When using content from BiGG Models knowledge-base in your research works, please cite
King ZA, Lu JS, Dräger A, Miller PC, Federowicz S, Lerman JA, Ebrahim A, Palsson BO, and Lewis NE. (2015). BiGG Models: A platform for integrating, standardizing, and sharing genome-scale models. Nucl Acids Res. doi:10.1093/nar/gkv1049

Compartments: bioreactor (size 1)

Species
- Acetate: symbol ac_e; initial 1
- D-Fructose: symbol fru_e; initial 1
- Formate: symbol for_e; initial 1
- L-Malate: symbol mal__L_e; initial 1
- O2: symbol o2_e; initial 1
- Phosphate: symbol pi_e; initial 1
- H+: symbol h_e; initial 1
- Succinate: symbol succ_e; initial 1
- H2O: symbol h2o_e; initial 1
- biomass: symbol X; initial 1
- Acetaldehyde: symbol acald_e; initial 1
- D-Lactate: symbol lac__D_e; initial 1
- Fumarate: symbol fum_e; initial 1
- Ethanol: symbol etoh_e; initial 1
- Ammonium: symbol nh4_e; initial 1
- 2-Oxoglutarate: symbol akg_e; initial 1
- L-Glutamine: symbol gln__L_e; initial 1
- L-Glutamate: symbol glu__L_e; initial 1
- CO2: symbol co2_e; initial 1
- Pyruvate: symbol pyr_e; initial 1
- D-Glucose: symbol glc__D_e; initial 1

Rules and equations
- lb_EX_ac_e = max(fbalb_EX_ac_e, (-ac_e) * bioreactor / dt)
- lb_EX_fru_e = max(fbalb_EX_fru_e, (-fru_e) * bioreactor / dt)
- lb_EX_for_e = max(fbalb_EX_for_e, (-for_e) * bioreactor / dt)
- lb_EX_mal__L_e = max(fbalb_EX_mal__L_e, (-mal__L_e) * bioreactor / dt)
- lb_EX_o2_e = max(fbalb_EX_o2_e, (-o2_e) * bioreactor / dt)
- lb_EX_pi_e = max(fbalb_EX_pi_e, (-pi_e) * bioreactor / dt)
- lb_EX_h_e = max(fbalb_EX_h_e, (-h_e) * bioreactor / dt)
- lb_EX_succ_e = max(fbalb_EX_succ_e, (-succ_e) * bioreactor / dt)
- lb_EX_h2o_e = max(fbalb_EX_h2o_e, (-h2o_e) * bioreactor / dt)
- lb_EX_X = max(fbalb_EX_X, (-X) * bioreactor / dt)
- lb_EX_acald_e = max(fbalb_EX_acald_e, (-acald_e) * bioreactor / dt)
- lb_EX_lac__D_e = max(fbalb_EX_lac__D_e, (-lac__D_e) * bioreactor / dt)
- lb_EX_fum_e = max(fbalb_EX_fum_e, (-fum_e) * bioreactor / dt)
- lb_EX_etoh_e = max(fbalb_EX_etoh_e, (-etoh_e) * bioreactor / dt)
- lb_EX_nh4_e = max(fbalb_EX_nh4_e, (-nh4_e) * bioreactor / dt)
- lb_EX_akg_e = max(fbalb_EX_akg_e, (-akg_e) * bioreactor / dt)
- lb_EX_gln__L_e = max(fbalb_EX_gln__L_e, (-gln__L_e) * bioreactor / dt)
- lb_EX_glu__L_e = max(fbalb_EX_glu__L_e, (-glu__L_e) * bioreactor / dt)
- lb_EX_co2_e = max(fbalb_EX_co2_e, (-co2_e) * bioreactor / dt)
- lb_EX_pyr_e = max(fbalb_EX_pyr_e, (-pyr_e) * bioreactor / dt)
- lb_EX_glc__D_e = max(fbalb_EX_glc__D_e, (-glc__D_e) * bioreactor / dt)

Functions
- max(x, y) = {x if x > y; otherwise y}
- min(x, y) = {x if x < y; otherwise y}

Parameters
dt = 0.1 3600*second; ub_EX_ac_e = 1000 10^-3 mole 3600*second^-1; ub_EX_fru_e = 1000 10^-3 mole 3600*second^-1; ub_EX_for_e = 1000 10^-3 mole 3600*second^-1; ub_EX_mal__L_e = 1000 10^-3 mole 3600*second^-1; ub_EX_o2_e = 1000 10^-3 mole 3600*second^-1; ub_EX_pi_e = 1000 10^-3 mole 3600*second^-1; ub_EX_h_e = 1000 10^-3 mole 3600*second^-1; ub_EX_succ_e = 1000 10^-3 mole 3600*second^-1; ub_EX_h2o_e = 1000 10^-3 mole 3600*second^-1; ub_EX_X = 1000 10^-3 mole 3600*second^-1; ub_EX_acald_e = 1000 10^-3 mole 3600*second^-1
ub_EX_lac__D_e = 1000 10^-3 mole 3600*second^-1; ub_EX_fum_e = 1000 10^-3 mole 3600*second^-1; ub_EX_etoh_e = 1000 10^-3 mole 3600*second^-1; ub_EX_nh4_e = 1000 10^-3 mole 3600*second^-1; ub_EX_akg_e = 1000 10^-3 mole 3600*second^-1; ub_EX_gln__L_e = 1000 10^-3 mole 3600*second^-1; ub_EX_glu__L_e = 1000 10^-3 mole 3600*second^-1; ub_EX_co2_e = 1000 10^-3 mole 3600*second^-1; ub_EX_pyr_e = 1000 10^-3 mole 3600*second^-1; ub_EX_glc__D_e = 1000 10^-3 mole 3600*second^-1; fbalb_EX_ac_e = 0 10^-3 mole 3600*second^-1; fbalb_EX_fru_e = 0 10^-3 mole 3600*second^-1
fbalb_EX_for_e = 0 10^-3 mole 3600*second^-1; fbalb_EX_mal__L_e = 0 10^-3 mole 3600*second^-1; fbalb_EX_o2_e = -1000 10^-3 mole 3600*second^-1; fbalb_EX_pi_e = -1000 10^-3 mole 3600*second^-1; fbalb_EX_h_e = -1000 10^-3 mole 3600*second^-1; fbalb_EX_succ_e = 0 10^-3 mole 3600*second^-1; fbalb_EX_h2o_e = -1000 10^-3 mole 3600*second^-1; fbalb_EX_X = 0 10^-3 mole 3600*second^-1; fbalb_EX_acald_e = 0 10^-3 mole 3600*second^-1; fbalb_EX_lac__D_e = 0 10^-3 mole 3600*second^-1; fbalb_EX_fum_e = 0 10^-3 mole 3600*second^-1; fbalb_EX_etoh_e = 0 10^-3 mole 3600*second^-1
fbalb_EX_nh4_e = -1000 10^-3 mole 3600*second^-1; fbalb_EX_akg_e = 0 10^-3 mole 3600*second^-1; fbalb_EX_gln__L_e = 0 10^-3 mole 3600*second^-1; fbalb_EX_glu__L_e = 0 10^-3 mole 3600*second^-1; fbalb_EX_co2_e = -1000 10^-3 mole 3600*second^-1; fbalb_EX_pyr_e = 0 10^-3 mole 3600*second^-1; fbalb_EX_glc__D_e = -10 10^-3 mole 3600*second^-1